Association between gene polymorphisms in the cyclophosphamide metabolism pathway with complications after haploidentical hematopoietic stem cell transplantation
Association between gene polymorphisms in the cyclophosphamide metabolism pathway with complications after haploidentical hematopoietic stem cell transplantation. Paula Muñiz, et al. Front Immunol. 2022;13:1002959. PMC9537744, F1

The metabolic pathway of cyclophosphamide. (A). Cy (prodrug) is activated by the hepatic CYP450 to 4-hydroxycyclophosphamide, which stays in equilibrium with aldophosphamide. These two metabolites diffuse into cells. Depending on the type of cell, in cells with low concentration of ALDH (sensitive cells as lymohocytes), aldophosphamide is spontaneously converted to phosphoramide mustard and acrolein. However, in cells with high concentration of ALDH (resistant cells such as hematopoietic stem cells) aldophosphamide is converted to carboxyphosphamide (inactive). (B) shows SNPs effect in Cy metabolism enzymes: SNPs in CYP450 and GSTs enzymes lead to decreased activity enzyme and produce low level of phosphoramide mustard and high level of toxic metabolites, respectively. This SNPs lead to higher incidence of GVHD, SOS and TRM.

Candidate Homo sapiens genes, from OCR of the figure and alias matching: CYP3A4, GSTM1, CYP2C19
